Organism: Homo sapiens
Source: miRTarBase
Content: experimentally tested microRNA to target interactions; genes are those of the organism named

Weak evidence from HITS-CLIP, PMID 19536157 (15):
FSBP RYBP NAV1 SKIDA1 TIGIT PKNOX1 KIF1C ARMH4 EIF5A2 WDR37 CLEC7A FAM13A KIAA1958 PAFAH2 AGO1

Weak evidence from HITS-CLIP, PMID 23313552 (2):
DHFR2, NR4A3

Weak evidence from HITS-CLIP, PMID 23824327 (12):
- B3GALT5 (beta-1,3-galactosyltransferase 5)
- COG6 (component of oligomeric golgi complex 6)
- EXOC7 (exocyst complex component 7)
- FAXC (failed axon connections homolog, metaxin like GST domain containing)
- FOXN3 (forkhead box N3)
- GSTO2 (glutathione S-transferase omega 2)
- IL23R (interleukin 23 receptor)
- IRS1 (insulin receptor substrate 1)
- MACC1 (MET transcriptional regulator MACC1)
- MAK16 (MAK16 homolog)
- TLX1 (T cell leukemia homeobox 1)
- ZNF321P (zinc finger protein 321, pseudogene)

Weak evidence from PAR-CLIP, PMID 20371350 (5):
EIF2S3 KIAA0408 SLC25A12 QSER1 BTF3L4

Weak evidence from PAR-CLIP, PMID 21572407 (4):
- ANKS1A (ankyrin repeat and sterile alpha motif domain containing 1A)
- CDC23 (cell division cycle 23)
- EIF2S1 (eukaryotic translation initiation factor 2 subunit alpha)
- LIMS1 (LIM zinc finger domain containing 1)

Weak evidence from PAR-CLIP, PMID 22012620 (3):
- LIMA1 (LIM domain and actin binding 1)
- MALT1 (MALT1 paracaspase)
- SLC5A8 (solute carrier family 5 member 8)

Weak evidence from PAR-CLIP, PMID 22100165 (1):
NCOA4

Weak evidence from PAR-CLIP, PMID 23446348 (2):
OBI1, POLR2F

Weak evidence from PAR-CLIP, PMID 23592263 (1):
SEC23A

Weak evidence from PAR-CLIP, PMID 24398324 (1):
- ITPRID2 (ITPR interacting domain containing 2)

Weak evidence from PAR-CLIP, PMID 26701625 (3):
EI24 FDXR ZNF747

Weak evidence from PAR-CLIP, PMID 27292025 (3):
C15orf40, NOP53, METTL2B

microRNA: hsa-miR-4777-3p
